Causal activity model. Organism: Danio rerio.

1. activity of katnal2 [PMID 35955524]
   is causally upstream of or within social behavior [PMID 35955524]

Gene products: katnal2

Model: Swimming behavior enabled by katnal2 Drer